Organism: Shewanella baltica (strain OS155 / ATCC BAA-1091)

Sub-pathway: (R)-pantothenate from (R)-pantoate and beta-alanine
Step 1 of 1: Pantothenate synthetase, gene panC (Sbal_3495), UniProt A3D8A9, EC 6.3.2.1
  (R)-pantoate + beta-alanine + ATP = (R)-pantothenate + AMP + diphosphate + H(+) [RHEA:10912]
  Location: Cytoplasm
  Evidence for the pathway: by sequence model

Pathway: (R)-pantothenate biosynthesis (cofactor biosynthesis) in Shewanella baltica (strain OS155 / ATCC BAA-1091).
